TRIM27: pathway-derived functional interactions
Reactome functional interaction network. Organism: Homo sapiens.

TRIM27 acts on [catalysis, shared input] RPS27A, UBA52, UBB, UBC.
TRIM27 acts on [catalysis] MDM2, SUMO1, UBE2I.
TRIM27 is functionally linked, without direction, to [same complex, shared input] PTEN.